GATAD2A (Homo sapiens): relations recorded in Comparative Toxicogenomics Database
Pathway Commons computed the links between genes from records about chemicals. Many just mean that two genes share a chemical or a treatment in the cited papers.

GATAD2A has its expression controlled by NOG [PMID 27188386].
GATAD2A is affected by 17beta-estradiol [PMID 22574217, 23019147, 31614463]; 2-palmitoylglycerol [PMID 37199045]; 4,4'-sulfonyldiphenol [PMID 31601247]; CGP 52608 [PMID 28238834]; FR900359 [PMID 37730182]; N-methyl-4-phenylpyridinium [PMID 24810058]; Selenium [PMID 19244175]; Zinc deficiency [PMID 18593933]; aflatoxin B1 [PMID 27153756, 30157460]; benzo[a]pyrene [PMID 19770486, 26238291, 27901495]; benzo[a]pyrene diol epoxide I [PMID 19150397]; benzo[e]pyrene [PMID 30157460]; bisphenol A [PMID 31601247, 37567409]; caffeine [PMID 35688186]; cisplatin [PMID 27594783]; cobalt dichloride [PMID 19320972]; copper(II) sulfate [PMID 19549813]; coumarin [PMID 35688186]; dicrotophos [PMID 28302478]; dorsomorphin [PMID 27188386]; doxorubicin [PMID 29803840]; fulvestrant [PMID 31601247]; ivermectin [PMID 32959892]; methapyrilene [PMID 30157460]; methyl methanesulfonate [PMID 23649840].
GATAD2A is affected by methylmercury chloride [PMID 23179753, 26272509, 27188386]; ozone [PMID 35430440]; paracetamol [PMID 21420995, 29067470, 32479839]; perfluorohexanesulfonic acid [PMID 25812627, 37995155]; perfluorononanoic acid [PMID 25812627]; perfluorooctane-1-sulfonic acid [PMID 25812627]; perfluorooctanoic acid [PMID 25812627]; silicon dioxide [PMID 25895662]; sunitinib [PMID 31533062]; urethane [PMID 28818685]; valproic acid [PMID 23179753].
GATAD2A is in a complex with RORA.